Compound: Dizocilpine
KEGG compound C13737
Also called: MK801

[Properties]
* Formula: C16H15N
* Exact mass: 221.1204
* Mol weight: 221.297

[Pathways]
* N-Methyl-D-aspartic acid (NMDA) receptor antagonists (map07235)

[Cross-references]
* CAS: 77086-21-6
* PubChem: 586326
* ChEBI: 34725
* PDB-CCD: BMK[PDBj]
* NIKKAJI: J246.194C
